An enzyme

## Reaction
a C21-steroid + [reduced NADPH---hemoprotein reductase] + O2 = a 17alpha-hydroxy-C21-steroid + [oxidized NADPH---hemoprotein reductase] + H2O

## Reactions in KEGG
Steroid + [Reduced NADPH---hemoprotein reductase] + Oxygen <=> 17alpha-Hydroxysteroid + [Oxidized NADPH---hemoprotein reductase] + H2O (R02131)
Progesterone + [Reduced NADPH---hemoprotein reductase] + Oxygen <=> 17alpha-Hydroxyprogesterone + [Oxidized NADPH---hemoprotein reductase] + H2O (R02211)
Pregnenolone + [Reduced NADPH---hemoprotein reductase] + Oxygen <=> 17alpha-Hydroxypregnenolone + [Oxidized NADPH---hemoprotein reductase] + H2O (R03783)
21-Deoxycortisol + [Oxidized NADPH---hemoprotein reductase] + H2O <=> 11beta-Hydroxyprogesterone + [Reduced NADPH---hemoprotein reductase] + Oxygen (R04852)
20alpha-Hydroxycholesterol + [Reduced NADPH---hemoprotein reductase] + Oxygen <=> 17alpha,20alpha-Dihydroxycholesterol + [Oxidized NADPH---hemoprotein reductase] + H2O (R04853)
5alpha-Pregnane-3,20-dione + [Reduced NADPH---hemoprotein reductase] + Oxygen <=> 5alpha-Pregnan-17alpha-ol-3,20-dione + [Oxidized NADPH---hemoprotein reductase] + H2O (R13212)
Allopregnanolone + [Reduced NADPH---hemoprotein reductase] + Oxygen <=> 5alpha-Pregnane-3alpha,17alpha-diol-20-one + [Oxidized NADPH---hemoprotein reductase] + H2O (R13213)

## Substrates
C21-steroid; [reduced NADPH---hemoprotein reductase]; O2

## Products
17alpha-hydroxy-C21-steroid; [oxidized NADPH---hemoprotein reductase]; H2O

## Pathways
Steroid hormone biosynthesis (map00140)
Metabolic pathways (map01100)

This enzyme is steroid 17alpha-monooxygenase.
EC 1.14.14.19
Class: Oxidoreductases > Acting on paired donors, with incorporation or reduction of molecular oxygen > With reduced flavin or flavoprotein as one donor, and incorporation of one atom of oxygen into the other donor
Systematic name: steroid,NADPH---hemoprotein reductase:oxygen oxidoreductase (17alpha-hydroxylating)
Also called: steroid 17alpha-hydroxylase; cytochrome P-450 17alpha; cytochrome P-450 (P-450 17alpha,lyase); 17alpha-hydroxylase-C17,20 lyase; CYP17; CYP17A1 (gene name)

## Comment
Requires NADPH and EC 1.6.2.4, NADPH---hemoprotein reductase. A microsomal hemeprotein that catalyses two independent reactions at the same active site - the 17alpha-hydroxylation of pregnenolone and progesterone, which is part of glucocorticoid hormones biosynthesis, and the conversion of the 17alpha-hydroxylated products via a 17,20-lyase reaction to form androstenedione and dehydroepiandrosterone, leading to sex hormone biosynthesis (EC 1.14.14.32, 17alpha-hydroxyprogesterone deacetylase). The ratio of the 17alpha-hydroxylase and 17,20-lyase activities is an important factor in determining the directions of steroid hormone biosynthesis towards biosynthesis of glucocorticoid or sex hormones.

## Orthologs
steroid 17alpha-monooxygenase / 17alpha-hydroxyprogesterone deacetylase (CYP17A, K00512): human CYP17A1

## History
EC 1.14.14.19 created 1961 as EC 1.99.1.9, transferred 1965 to EC 1.14.1.7, transferred 1972 to EC 1.14.99.9, modified 2013, transferred 2015 to EC 1.14.14.19

## References
LYNN WS Jr and BROWN RH. The conversion of progesterone to androgens by testes. J Biol Chem 232:1015-30 (1958) PMID:13549484
Yoshida KI et al. Studies of the human testis. XIII. Properties of nicotinamide adenine dinucleotide (reduced form)-linked 17 alpha-hydroxylation. J Clin Endocrinol Metab 50:895-9 (1980) PMID:6966286
Gilep AA et al. Molecular cloning and heterologous expression in E. coli of cytochrome P45017alpha. Comparison of structural and functional properties of substrate-specific cytochromes P450 from different species. Biochemistry (Mosc) 68:86-98 (2003) PMID:12693981
Kolar NW et al. Functional expression and characterisation of human cytochrome P45017alpha in Pichia pastoris. J Biotechnol 129:635-44 (2007) PMID:17386955
Pechurskaya TA et al. Engineering, expression, and purification of "soluble" human cytochrome P45017alpha and its functional characterization. Biochemistry (Mosc) 73:806-11 (2008) PMID:18707589
